Organism: Homo sapiens

Regulation collected from pathway and interaction resources:
- KCNQ2 (Potassium voltage-gated channel subfamily KQT member 2) activates [this gene product] [BioGRID, HPRD, SIGNOR, SPIKE; PMID 12890507, 12524525, 9836639, 18827480]
- CALM1 (Calmodulin-1) acts on [this gene product] [CellTalkDB, Fantom5, HINT, HPRD, iTALK; PMID 27564677, 12032157, 12223552]
- CALM2 (Calmodulin-2) acts on [this gene product] [CellTalkDB, Fantom5, HPRD, iTALK; PMID 12032157]
- CALM3 (Calmodulin-3) acts on [this gene product] [CellTalkDB, Fantom5, HPRD, iTALK; PMID 12032157]
- PRDM14 (PR domain zinc finger protein 14) regulates transcription of [this gene product] [HOCOMOCO, PAZAR, DoRothEA confidence C; PMID 20953172]
- REST (RE1-silencing transcription factor) represses transcription of [this gene product] [ExTRI, NTNU.Curated, TRRUST, DoRothEA confidence D; PMID 20926649]
- SP1 (Transcription factor Sp1) induces transcription of [this gene product] [ExTRI, GEREDB, NTNU.Curated, TRRUST, DoRothEA confidence D; PMID 20926649]

Intercellular roles and location: intracellular, ion channel, peripheral, plasma membrane, transmembrane, transporter

Target: KCNQ3
Identifier: O43525
Protein name: Potassium voltage-gated channel subfamily KQT member 3